Organism: Homo sapiens
Source: DisGeNet, disease

Members (2):
- ATP6V1B2, KCNH1

Category: Zimmerman Laband syndrome